Candidate Homo sapiens genes, from OCR of the figure and alias matching: ATF6, ATF4, XBP1

Caption: A novel mechanism targeting β-arrestin-2 for the management of diabetic nephropathy. β-arrestin-2 may trigger endoplasmic reticulum stress via activating transcription factor 6 signaling pathway, thereby promoting glomerular endothelial cell apoptosis and exacerbating diabetic nephropathy progression. ER: Endoplasmic reticulum; ATF6: Activating transcription factor 6. The schematic model is plotted with BioRender (https://www.biorender.com)
Paper: Exploring a novel mechanism for targeting β-arrestin-2 in the management of diabetic nephropathy. Na Liu, et al. World J Diabetes. 2025 Apr 15;16(4). PMC11947922, F1
Pathway figure: Novel mechanism targeting Beta-arrestin-2 for the management of diabetic nephropathy
